H2ac1 (H2A clustered histone 1)
Mus musculus, PhosphoSitePlus regulatory sites

Protein type: DNA-binding
UniProt: Q8CGP4

Modified sites with a known effect (1):
- K119 ubiquitylation: QAVLLPKkTESHKSQ | domain Histone_H2A_C | process: transcription, inhibited | note: PRC1 mediated repression is achieved by controlling transcriptional burst frequency | PMID 34608337
